MNXR96287: S Aureus Biomass based on B Subtilis precursors

Reaction: 3015 NADH (MNXM10) + 2852 CO2 (MNXM13) = BIOMASS + 2097 acetyl-CoA (MNXM1104266) + 445 alpha-D-ribofuranose 5-phosphate (MNXM1363910) + 712 D-glucose 6-phosphate (MNXM1364111) + 1236 2-oxoglutarate (MNXM1368744) + 428 glyceraldehyde 3-phosphate (MNXM1372044) + 2994 pyruvate (MNXM23) + 397 D-erythrose 4-phosphate (MNXM258) + 542 glycine (MNXM29) + 35115 ATP (MNXM3) + 1785 oxaloacetate (MNXM46) + 195 sulfate (MNXM58) + 1241 (2R)-3-phosphoglycerate (MNXM727604) + 8066 NH4(+) (MNXM729302) + 262 L-serine (MNXM737787) + 14405 NADPH (MNXM738702) + 642 phosphoenolpyruvate (MNXM73) + 1640 phosphate (MNXM9)
Not balanced or not checked.
Compounds:
- NADH (MNXM10; chebi:57945), C21H27N7O14P2, charge -2, SMILES NC(=O)C1=CN([C@@H]2O[C@H](COP(=O)([O-])OP(=O)([O-])OC[C@H]3O[C@@H](N4C=NC5=C4N=CN=C5N)[C@H](O)[C@@H]3O)[C@@H](O)[C@H]2O)C=CC1
- CO2 (MNXM13; chebi:16526), CO2, charge 0, SMILES O=C=O
- BIOMASS (BIOMASS; mnx:BIOMASS)
- acetyl-CoA (MNXM1104266; chebi:57288), C23H34N7O17P3S, charge -4, SMILES CC(=O)SCCNC(=O)CCNC(=O)[C@H](O)C(C)(C)COP(=O)([O-])OP(=O)([O-])OC[C@H]1O[C@@H](N2C=NC3=C2N=CN=C3N)[C@H](O)[C@@H]1OP(=O)([O-])[O-]
- alpha-D-ribofuranose 5-phosphate (MNXM1363910; chebi:18189), C5H11O8P, charge 0, SMILES O=P(O)(O)OC[C@H]1O[C@H](O)[C@H](O)[C@@H]1O
- D-glucose 6-phosphate (MNXM1364111; chebi:61548), C6H11O9P, charge -2, SMILES O=P([O-])([O-])OC[C@H]1OC(O)[C@H](O)[C@@H](O)[C@@H]1O
- 2-oxoglutarate (MNXM1368744; chebi:16810), C5H4O5, charge -2, SMILES O=C([O-])CCC(=O)C(=O)[O-]
- glyceraldehyde 3-phosphate (MNXM1372044; chebi:17138), C3H7O6P, charge 0, SMILES O=CC(O)COP(=O)(O)O
- pyruvate (MNXM23; chebi:15361), C3H3O3, charge -1, SMILES CC(=O)C(=O)[O-]
- D-erythrose 4-phosphate (MNXM258; chebi:16897), C4H7O7P, charge -2, SMILES O=C[C@H](O)[C@H](O)COP(=O)([O-])[O-]
- glycine (MNXM29; chebi:57305), C2H5NO2, charge 0, SMILES [NH3+]CC(=O)[O-]
- ATP (MNXM3; chebi:30616), C10H12N5O13P3, charge -4, SMILES NC1=NC=NC2=C1N=CN2[C@@H]1O[C@H](COP(=O)([O-])OP(=O)([O-])OP(=O)([O-])[O-])[C@@H](O)[C@H]1O
- oxaloacetate (MNXM46; chebi:16452), C4H2O5, charge -2, SMILES O=C([O-])CC(=O)C(=O)[O-]
- sulfate (MNXM58; chebi:16189), O4S, charge -2, SMILES O=S(=O)([O-])[O-]
- (2R)-3-phosphoglycerate (MNXM727604; chebi:58272), C3H4O7P, charge -3, SMILES O=C([O-])[C@H](O)COP(=O)([O-])[O-]
- NH4(+) (MNXM729302; chebi:28938), H4N, charge 1, SMILES [H][N+]([H])([H])[H]
- L-serine (MNXM737787; chebi:33384), C3H7NO3, charge 0, SMILES [NH3+][C@@H](CO)C(=O)[O-]
- NADPH (MNXM738702; chebi:57783), C21H26N7O17P3, charge -4, SMILES NC(=O)C1=CN([C@@H]2O[C@H](COP(=O)([O-])OP(=O)([O-])OC[C@H]3O[C@@H](N4C=NC5=C4N=CN=C5N)[C@H](OP(=O)([O-])[O-])[C@@H]3O)[C@@H](O)[C@H]2O)C=CC1
- phosphoenolpyruvate (MNXM73; chebi:58702), C3H2O6P, charge -3, SMILES C=C(OP(=O)([O-])[O-])C(=O)[O-]
- phosphate (MNXM9; chebi:43474), HO4P, charge -2, SMILES [H]OP(=O)([O-])[O-]

The same reaction in each source database:
- BiGG BIOMASS_SA_1a (S Aureus Biomass based on B Subtilis precursors): 2852 CO2 CO2 + 3015 Nicotinamide adenine dinucleotide - reduced = BIOMASS + 1241 3-Phospho-D-glycerate + 2097 Acetyl-CoA + 1236 2-Oxoglutarate + 35115 ATP C10H12N5O13P3 + 397 D-Erythrose 4-phosphate + 428 Glyceraldehyde 3-phosphate + 712 D-Glucose 6-phosphate + 542 Glycine + 14405 Nicotinamide adenine dinucleotide phosphate - reduced + 8066 Ammonium + 1785 Oxaloacetate + 642 Phosphoenolpyruvate + 1640 Phosphate + 2994 Pyruvate + 445 Alpha-D-Ribose 5-phosphate + 262 L-Serine + 195 Sulfate
